TBX18
Type: protein
Organism: Homo sapiens
Identifier: O95935
Protein name: T-box transcription factor TBX18

Curated causal relations that act on it:
POU5F1 (POU domain, class 5, transcription factor 1) represses the expression of TBX18 by transcriptional regulation (indirect).
  Evidence (PMID 17068183; Homo sapiens, embryonic stem cell): To enhance our understanding of the molecular basis of this differentiation event in humans, we used a functional genomics approach involving RNA interference-mediated suppression of OCT4 function in a human ESC line and analysis of the resulting transcriptional profiles to identify OCT4-dependent genes in human cells. We detected altered expression of >1,000 genes, including targets regulated directly by OCT4 either positively (NANOG, SOX2, REX1, LEFTB, LEFTA/EBAF DPPA4, THY1, and TDGF1) or negatively (CDX2, EOMES, BMP4, TBX18, Brachyury [T], DKK1, HLX1, GATA6, ID2, and DLX5), as well as targets for the OCT4-associated stem cell regulators SOX2 and NANOG.